Iron-sulfur cluster biosynthesis in Helicobacter pylori (strain P12)

Class: Cofactor biosynthesis

Member: Cysteine desulfurase IscS, gene iscS (HPP12_0221), UniProt B6JKF2, EC 2.8.1.7
  (sulfur carrier)-H + L-cysteine = (sulfur carrier)-SH + L-alanine [RHEA:43892]
  Cofactors: pyridoxal 5'-phosphate
  Location: Cytoplasm
  Function: Master enzyme that delivers sulfur to a number of partners involved in Fe-S cluster assembly, tRNA modification or cofactor biosynthesis. Catalyzes the removal of elemental sulfur atoms from cysteine to produce alanine. Functions as a sulfur delivery protein for Fe-S cluster synthesis onto IscU, an Fe-S scaffold assembly protein, as well as other S acceptor proteins.
  Evidence for the pathway: by sequence model
